marneral biosynthesis

Organism: Arabidopsis thaliana
Source: AraCyc 15.0

Reaction steps:
1. (3S)-2,3-epoxy-2,3-dihydrosqualene => marneral (EC 5.4.99.53; RXN-9664)
   enzyme: marneral synthase, encoded by MRN1 (AT5G42600.1); evidence: experimental, PMID 16425307

Genes (1): MRN1

Identifier: PWY-6005
Pathway class: Triterpenoid Biosynthesis
Linked pathways: (3S)-2,3-epoxy-2,3-dihydrosqualene -> epoxysqualene biosynthesis
Evidence: experimental
References: PMID 16425307

Summary:
Triterpene compounds are plant secondary metabolites that are often involved in plant defense and may also have beneficial effects when ingested by humans. They arise from numerous different cyclizations of 2,3-oxidosqualene catalyzed by various oxidosqualene cyclases (OSCs) [PMID 16581287, 17446857, 10536024]. Attempts to determine the functional specificity of members of the OSC family of enzymes in Arabidopsis led to the discovery that MRN1 produces marneral when expressed in yeast [PMID 15208422]. This compound has not yet been isolated from Arabidopsis or any other plants. But, members of the Iridaceae produce iridals, and it is believed that they arise through the formation of a marneral or marneral-like intermediate. 

The identification of marneral in Arabidopsis should help to confirm the presence of this biosynthetic pathway and further characterization of MRN1 should clarify its biological importance.
